Organism: Streptococcus equi subsp. zooepidemicus MGCS10565
Source: RegPrecise 3
Regulator type: Transcription factor
Regulation mode: repressor
Size: 4 genes in 1 operons
Method: comparative genomics reconstruction; positions are relative to the first gene's start codon

Regulated operons:
- metQ-hmrB-metN-metP. Site: TATAGCTAATAACTATA at -103 (score 5.7). Genes: metQ (Sez_1679): Methionine ABC transporter, substrate-binding protein; hmrB (Sez_1678): N-acyl-L-amino acid amidohydrolase (EC 3.5.1.14); metN (Sez_1677): Methionine ABC transporter, ATP-binding protein; metP (Sez_1676): Methionine ABC transporter, permease protein.

Regulon: MtaR regulon
Biological process: Methionine metabolism
Effector: Homocysteine
Regulator family: LysR
Regulator locus tag: Sez_1161
Regulog: MtaR - Streptococcaceae
